Relations of Homo sapiens TBX15 in Comparative Toxicogenomics Database, through Pathway Commons
Gene-to-gene relations here were derived automatically, often by joining two papers through a shared chemical. They need not mean that one gene acts on the other.

TBX15 has its expression controlled by NOG [PMID 27188386]; PPARA [PMID 19710929].
TBX15 is affected by 17beta-hydroxy-5alpha-androstan-3-one [PMID 29581250]; 4,4'-sulfonyldiphenol [PMID 31601247]; CGP 52608 [PMID 28238834]; N(alpha)-methyl-L-tryptophan [PMID 31054353]; N-Nitrosopyrrolidine [PMID 32234424]; S-(1,2-dichlorovinyl)-L-cysteine [PMID 35811015]; aflatoxin B1 [PMID 21641981, 27153756]; arsenite(3-) [PMID 23974009]; benzo[a]pyrene [PMID 27901495, 32234424]; calcitriol [PMID 21592394]; cisplatin [PMID 27392435]; cyclosporin A [PMID 27989131]; dorsomorphin [PMID 27188386]; ethyl methanesulfonate [PMID 23649840]; gallic acid [PMID 34408198]; gold molecular entity [PMID 34973136]; methyl methanesulfonate [PMID 23649840]; nickel atom [PMID 25583101]; permethrin [PMID 37047231]; pirinixic acid [PMID 19710929]; potassium dichromate [PMID 23718831]; sulforaphane [PMID 31838189]; temozolomide [PMID 31758290]; testosterone [PMID 21592394]; urethane [PMID 28818685].
TBX15 is affected by valproic acid [PMID 24896083, 25979313, 26272509, 27188386]; vorinostat [PMID 27188386].
TBX15 is in a complex with RORA.